Cerivastatin
KEGG drug group DG00356

[Class]
- Hypolipidemic agent
- DG01946  Hypolipidemic agent
- DG01660  HMG-CoA reductase inhibitor
- Metabolizing enzyme substrate
- DG02918  CYP2C8 substrate
- DG01633  CYP3A/CYP3A4 substrate
- DG02913  CYP3A4 substrate

[Members]
- D07661  Cerivastatin (INN)
- D00889  Cerivastatin sodium (JAN/USAN)

[Comment]
- ATC code: C10AA06
